Benzoxazinoid biosynthesis in Gloeocapsopsis dulcis
Subsystem of Moore2023 - Gloeocapsopsis dulcis model  (BioModels MODEL2303050001), a genome-scale metabolic model of Gloeocapsopsis dulcis. It holds 1 reaction.
The model assigns no subsystems; reactions are grouped by the KEGG pathway of their KEGG reaction, so a group may be only a fragment of its pathway.

1. (1S,2R)-1-C-(indol-3-yl)glycerol 3-phosphate D-glyceraldehyde-3-phosphate-lyase (rxn01682_c0), EC 4.2.1.20, 4.1.2.8
   Indoleglycerol phosphate ⇌ Glyceraldehyde3-phosphate + indol  (cytosol)